# Codanin-1-Asf1–histone H3.1-histone H4–importin-4 complex, cytosolic

Organism: Homo sapiens
Source: CORUM
Cell line: HeLa S3 cells
Purification: coimmunoprecipitation; molecular sieving
Reference: PMID 22407294

Codanin-1 seems to guard a limiting step in chromatin replication.

Subunits (5):
- ASF1A (anti-silencing function 1A histone chaperone): Histone chaperone ASF1A
- H3C1 (H3 clustered histone 1): Histone H3.1
- IPO4 (importin 4): Importin-4
- H4C1 (H4 clustered histone 1): Histone H4
- CDAN1 (codanin 1): Codanin-1

Functions: DNA replication; chromatin organization; protein import
Disease: Mutations in Codanin-1 can cause congenital dyserythropoietic anaemia type I (CDAI), characterized by chromatin abnormalities in bone marrow erythroblasts.
